nucleoside and nucleotide degradation (archaea)

Organisms with evidence: Archaeoglobus fulgidus, Methanocaldococcus jannaschii, Thermococcus kodakarensis
Source: MetaCyc
The source copy stores no step order; order and directions below are inferred from shared metabolites.

Reactions in order:
1. guanosine + phosphate <=> guanine + α-D-ribose-1-phosphate (EC 2.4.2.15, 2.4.2.1; RXN0-5199)
   enzyme: guanosine phosphorylase [Thermococcus kodakarensis], encoded by TK1482
   enzyme: guanosine phosphorylase [Escherichia coli], encoded by ppnP (b0391), xapA (b2407), deoD (b4384); located in cytosol
   enzyme: guanosine phosphorylase [Homo sapiens], encoded by PNP (P00491)
2. phosphate + uridine <=> α-D-ribose-1-phosphate + uracil (EC 2.4.2.2, 2.4.2.3; URPHOS-RXN)
   enzyme: uridine phosphorylase [Escherichia coli], encoded by udp (b3831); cofactors: K+; inhibited by phosphate, an acyclonucleoside analogue (competitive), ATP, α-D-ribose-1-phosphate (competitive), phosphate (competitive), uracil (competitive), a benzylacyclouridine (competitive); located in cytosol
   enzyme: uridine phosphorylase [Escherichia coli], encoded by ppnP (b0391); located in cytosol
   enzyme: uridine phosphorylase [Homo sapiens], encoded by UPP1 (Q16831)
   enzyme: uridine phosphorylase [Geobacillus stearothermophilus], encoded by pdp (P77836)
   enzyme: uridine phosphorylase [Thermococcus kodakarensis], encoded by TK1479
3. ADP + α-D-ribose-1-phosphate => AMP + α-D-ribose 1,5-bisphosphate + H+ (EC 2.7.1.212; RXN-17337)
   enzyme: α-D-ribose-1-phosphate 5-kinase (ADP) [Thermococcus kodakarensis], encoded by TK2029; cofactors: Mg2+
   follows step 1
4. AMP + phosphate => adenine + α-D-ribose 1,5-bisphosphate (EC 2.4.2.57; RXN-8800)
   enzyme: AMP phosphorylase [Thermococcus kodakarensis], encoded by deoA (TK0352)
5. CMP + phosphate => cytosine + α-D-ribose 1,5-bisphosphate (EC 2.4.2.57; RXN-14699)
   enzyme: CMP phosphorylase [Thermococcus kodakarensis], encoded by deoA (TK0352)
6. UMP + phosphate => uracil + α-D-ribose 1,5-bisphosphate (EC 2.4.2.57; RXN-14700)
   enzyme: UMP phosphorylase [Thermococcus kodakarensis], encoded by deoA (TK0352)
7. α-D-ribose 1,5-bisphosphate => D-ribulose-1,5-bisphosphate (EC 5.3.1.29; RXN-8801)
   enzyme: ribulose 1,5-bisphosphate isomerase, gene not recorded; activated by AMP
   enzyme: ribulose 1,5-bisphosphate isomerase [Thermococcus kodakarensis], encoded by E2b2
   follows step 4, 3, 5
8. D-ribulose-1,5-bisphosphate + CO2 + H2O => 2 3-phospho-D-glycerate + 2 H+ (EC 4.1.1.39; RIBULOSE-BISPHOSPHATE-CARBOXYLASE-RXN)
   enzyme: ribulose bisphosphate carboxylase [Arabidopsis thaliana], encoded by RBCS-3B (At5g38410) + RBCL (AtCg00490), RBCL (AtCg00490) + RBCS-1A (At1g67090), RBCS-2B (At5g38420) + RBCL (AtCg00490), RBCS-1B (At5g38430) + RBCL (AtCg00490)
   enzyme: ribulose bisphosphate carboxylase [Synechocystis sp. PCC 6803], encoded by cbbS (slr0012) + cbbL (slr0009); activated by Mg2+ (allosteric)
   enzyme: ribulose bisphosphate carboxylase [Rhodospirillum rubrum], encoded by cbbM (P04718); cofactors: Mg2+
   enzyme: ribulose bisphosphate carboxylase [Thermococcus kodakarensis], encoded by rbcL (TK2290)
9. adenine + α-D-ribose-1-phosphate <=> adenosine + phosphate (EC 2.4.2.1; ADENPHOSPHOR-RXN)
   enzyme: adenosine phosphorylase [Escherichia coli], encoded by deoD (b4384), ppnP (b0391); located in cytosol
   enzyme: adenosine phosphorylase [Thermococcus kodakarensis], encoded by pnp (TK1895)
   follows step 4, 1, 2
10. cytidine + ATP => CMP + ADP + H+ (EC 2.7.1.48, 2.7.1.213; CYTIKIN-RXN)
   enzyme: cytidine kinase [Homo sapiens], encoded by UCK2 (Q9BZX2), UCK1 (Q9HA47)
   enzyme: cytidine kinase [Escherichia coli], encoded by udk (b2066); located in cytosol
   enzyme: cytidine kinase [Thermococcus kodakarensis], encoded by TK1843; cofactors: Mg2+
   enzyme: cytidine kinase [Saccharomyces cerevisiae], encoded by URK1 (YNR012W)

Genes (27): TK1482, ppnP, xapA, PNP, deoD, udp, UPP1, pdp, TK1479, TK2029, deoA, E2b2, RBCS-3B, RBCL, cbbS, cbbL, RBCS-1A, RBCS-2B, RBCS-1B, cbbM, rbcL, pnp, UCK2, udk, TK1843, URK1, UCK1

Identifier: PWY-5532
Synonyms: pentose bisphosphate pathway
Pathway class: Nucleoside and Nucleotide Degradation
Expected taxonomic range: Archaea
References: PMID 15375115, 17621634, 17303759

Summary:
General Background

The distinction between nucleoside degradation and salvage is not always straight forward. A general rule is that degradation pathways start with the nucleotide forms and convert them to simpler forms, eventually leading to complete mineralization, while salvage pathways start with either the nucleoside or the free base form, and convert those to the nucleotide forms.

Nucleotide recycling is achieved by a combination of both types - a nucleotide is partially degraded via a degradation pathway, but the products are shuttled into a salvage pathway rather then towrds complete mineralization.

About This Pathway

Type III RubisCO enzymes, capable of fixing CO2 into D-ribulose-1,5-bisphosphate, are commonly found in archaebacteria. The importance of carbon fixation in these organisms has been unclear, though, since there seemed to be no obvious way for the organisms to replenish the substrate for these enzymes. The enzyme that generates D-ribulose-1,5-bisphosphate in organisms that contain the Calvin-Benson-Bassham cycle, phosphoribulokinase, is missing from almost all archaebacteria.

A new route for the synthesis of D-ribulose-1,5-bisphosphate has been discovered in some archaebacteria, which involves an isomerization reaction from α-D-ribose 1,5-bisphosphate, catalyzed by ribulose 1,5-bisphosphate isomerase.

In the hyper thermophile Thermococcus kodakarensis it was shown that α-D-ribose 1,5-bisphosphate is produced from AMP by the enzyme AMP phosphorylase [PMID 17303759]. In the methanogen Methanocaldococcus jannaschii, on the other hand, it has been shawn that α-D-ribose 1,5-bisphosphate is produced from 5-phospho-α-D-ribose 1-diphosphate [PMID 15375115].

Thus it seems that archaebacteria possess different pathways for RubisCO-mediated carbon fixation, in which the enzyme's substrate is generated by either salvage of AMP, or by production from 5-phospho-α-D-ribose 1-diphosphate, which can be produced from D-ribose 5-phosphate, an intermediate of the pentose phosphate pathway [PMID 17621634].
